Reaction: H+ + NADPH + O2 + 2-Octaprenyl-3-methyl-6-methoxy-1,4-benzoquinone <-> H2O + NADP+ + 2-Octaprenyl-3-methyl-5-hydroxy-6-methoxy-1,4-benzoquinone (SABIO-RK)
Pathways: Ubiquinone and other terpenoid-quinone biosynthesis
KEGG Reaction: R06146